segregation and condensation protein A
KEGG ortholog K05896
Symbol: scpA

Functional classification:
- KEGG Orthology (KO) > Brite Hierarchies > Protein families: genetic information processing > Chromosome and associated proteins
- Chromosome and associated proteins > Prokaryotic type > Chromosome partitioning proteins > Condensin-like complex

Genes in model organisms:
- Bacillus subtilis subsp. subtilis 168: scpA
- Mycobacterium tuberculosis H37Rv: scpA
- Pseudomonas aeruginosa PAO1: PA3198
- Synechocystis sp. PCC 6803: slr1530

Cross-references:
- COG: COG1354

References:
- Soppa J et al. Discovery of two novel families of proteins that are proposed to interact with prokaryotic SMC proteins, and characterization of the Bacillus subtilis family members ScpA and ScpB. Mol Microbiol 45:59-71 (2002) doi:10.1046/j.1365-2958.2002.03012.x
